OptFlux repository model AraGEM: Tyrosine drain
Organism: Arabidopsis thaliana
1 reaction.

1. Bc23
   L-Tyrosyl-tRNA(Tyr)_c [cytosol] → L-Tyrosine_biomass [biomass] + tRNA(Tyr)_c [cytosol]